Beta-Glycosylated-Hydroxymethylated-DNAs (cpd22455) in ModelSEED biochemistry

formula C16H23N3O16P2R2, charge -2; SMILES *OP(=O)([O-])OC[C@H]1O[C@@H](n2cc(CO[C@@H]3O[C@H](CO)[C@@H](O)[C@H](O)[C@H]3O)c(N)nc2=O)C[C@@H]1OP(=O)([O-])O*

Synonyms: a DNA containing beta-glucosyl-hydroxymethylcytosine; a beta-glucosyl-hydroxymethylcytosine in DNA

MetaCyc Beta-Glycosylated-Hydroxymethylated-DNAs

Formed in:
- DNA-Hydroxymethyl-cytosines + UDP-GLUCOSE <=> UDP + H+ + Beta-Glycosylated-Hydroxymethylated-DNAs (rxn17591, EC 2.4.1.27)
- UDP-glucose + DNA-Hydroxymethyl-cytosines <=> UDP + H+ + Beta-Glycosylated-Hydroxymethylated-DNAs (rxn46063, EC 2.4.1.27)
Consumed in:
- UDP-glucose + Beta-Glycosylated-Hydroxymethylated-DNAs <=> UDP + H+ + Gluc-Glycosyl-Hydroxymethylcytosine-DNAs (rxn45520, EC 2.4.1.28)